Functional roles, each with the reactions it catalyses.

Sorbitol dehydrogenase (EC 1.1.1.14)
  NAD + Sorbitol <=> NADH + H+ + D-Fructose (rxn00634)
Dihydroxyacetone kinase, ATP-dependent (EC 2.7.1.29)
  ATP + Glycerone <=> ADP + H+ + Glycerone-phosphate (rxn00744)
Putative dihydroxyacetone kinase (EC 2.7.1.29), ADP-binding subunit
  ATP + Glycerone <=> ADP + H+ + Glycerone-phosphate (rxn00744)
Putative dihydroxyacetone kinase (EC 2.7.1.29), dihydroxyacetone binding subunit
  ATP + Glycerone <=> ADP + H+ + Glycerone-phosphate (rxn00744)
Triosephosphate isomerase (EC 5.3.1.1)
  Glyceraldehyde3-phosphate <=> Glycerone-phosphate (rxn00747)
DHA-specific EI component
  Phosphoenolpyruvate + Glycerone => Pyruvate + Glycerone-phosphate (rxn00745)
DHA-specific IIA component
  Phosphoenolpyruvate + Glycerone => Pyruvate + Glycerone-phosphate (rxn00745)
DHA-specific phosphocarrier protein HPr
  Phosphoenolpyruvate + Glycerone => Pyruvate + Glycerone-phosphate (rxn00745)
Phosphoenolpyruvate-dihydroxyacetone phosphotransferase (EC 2.7.1.121), ADP-binding subunit DhaL
  Phosphoenolpyruvate + Glycerone => Pyruvate + Glycerone-phosphate (rxn00745)
Phosphoenolpyruvate-dihydroxyacetone phosphotransferase (EC 2.7.1.121), dihydroxyacetone binding subunit DhaK
  Phosphoenolpyruvate + Glycerone => Pyruvate + Glycerone-phosphate (rxn00745)
Phosphoenolpyruvate-dihydroxyacetone phosphotransferase (EC 2.7.1.121), subunit DhaM
  Phosphoenolpyruvate + Glycerone => Pyruvate + Glycerone-phosphate (rxn00745)
Ribose 5-phosphate isomerase A (EC 5.3.1.6)
  ribose-5-phosphate <=> D-Ribulose5-phosphate (rxn00777)
Ribose 5-phosphate isomerase B (EC 5.3.1.6)
  ribose-5-phosphate <=> D-Ribulose5-phosphate (rxn00777)
Glycerol kinase (EC 2.7.1.30)
  ATP + Glycerol <=> ADP + H+ + Glycerol-3-phosphate (rxn00615)
Glycerol uptake facilitator protein
  Glycerol [inside] <=> Glycerol [outside] (rxn05581)

Name of this SEED subsystem: Dihydroxyacetone kinases
Class: Carbohydrates > Central carbohydrate metabolism